small GTPase superfamily, ARF type (EC 3.6.5.-): catalytic mechanism

The GTP dependent protein Arl-2 is part of a family of close relatives of the Arf proteins. Although the function of the Arf proteins themselves has been determined (they are involved in regulating vesicular transport) the function of the Arl family has not yet been determined. The protein Arl-2 interacts with PDEdelta which is a relative of the important signalling protein Rho, thus suggesting Arl-2 regulates transport by PDEdelta. As Ras interacts with Rho, it is not surprising that the mechanism of GTP hydrolysis employed by Arl-2 is similar to that found in Ras. Therefore study of this protein may shed insight into an area of highly important cancer research.
Reference protein: ADP-ribosylation factor-like protein 2, Arl2 (Q9D0J4) of Mus musculus (Mouse); Retinal rod rhodopsin-sensitive cGMP 3',5'-cyclic phosphodiesterase subunit delta, PDE6D (O43924) of Homo sapiens (Human)
Reaction: GTP(4-) (CHEBI:37565) + water (CHEBI:15377) => GDP(3-) (CHEBI:58189) + hydron (CHEBI:15378) + hydrogenphosphate (CHEBI:43474)

Catalytic residues:
- Gln70 (Gln70 in PDB 1ksj chain A, CATH 3.40.50.300): electrostatic stabiliser

Mechanism proposal 1 (rating 3 of 3): GTP hydrolysis is achieved through the activation of a conserved water molecule W13 in the active site by Gln 70. The water molecule thus can act as a nucleophile to attack the gamma phosphate of GTP, releasing GDP and Pi. This reaction passes through a pentavalent phosphate intermediate which is stabilised by Mg2+ at the active site.
Step 1. 
References: The complex of Arl2-GTP and PDEdelta: from structure to function (PMID:11980706)
